MNXR117087: acyl-CoA 5-desaturase

Reaction: (5Z,11Z,14Z,17Z)-eicosatetraenoyl-CoA + 2 an oxidized b-type cytochrome + 2 H2O = (11Z,14Z,17Z)-eicosatrienoyl-CoA + 2 a reduced b-type cytochrome + O2
Not balanced or not checked.
Compounds:
- (5Z,11Z,14Z,17Z)-eicosatetraenoyl-CoA (MNXM13596; chebi:78664), C41H62N7O17P3S, charge -4, SMILES CC/C=C\C/C=C\C/C=C\CCCC/C=C\CCCC(=O)SCCNC(=O)CCNC(=O)[C@H](O)C(C)(C)COP(=O)([O-])OP(=O)([O-])OC[C@H]1O[C@@H](N2C=NC3=C2N=CN=C3N)[C@H](O)[C@@H]1OP(=O)([O-])[O-]
- an oxidized b-type cytochrome (MNXM726594; metacycM:Cytochromes-B-Oxidized), C34H30FeN4O4*, charge -1, SMILES [*][Fe-]123N4C5=CC6=[N+]1C(=CC1=C(C=C)C(C)=C(C=C7C(C)=C(CCC(=O)[O-])C(=[N+]72)C=C4C(CCC(=O)[O-])=C5C)N13)C(C)=C6C=C
- H2O (WATER; mnx:WATER), H2O, charge 0, SMILES [H]O[H]
- (11Z,14Z,17Z)-eicosatrienoyl-CoA (MNXM1363913; chebi:74328), C41H64N7O17P3S, charge -4, SMILES CC/C=C\C/C=C\C/C=C\CCCCCCCCCC(=O)SCCNC(=O)CCNC(=O)[C@H](O)C(C)(C)COP(=O)([O-])OP(=O)([O-])OC[C@H]1O[C@@H](N2C=NC3=C2N=CN=C3N)[C@H](O)[C@@H]1OP(=O)([O-])[O-]
- a reduced b-type cytochrome (MNXM726611; metacycM:Cytochromes-B-Reduced), C34H30FeN4O4*, charge -2, SMILES [*][Fe-2]123N4C5=CC6=[N+]1C(=CC1=C(C=C)C(C)=C(C=C7C(C)=C(CCC(=O)[O-])C(=[N+]72)C=C4C(CCC(=O)[O-])=C5C)N13)C(C)=C6C=C
- O2 (MNXM735438; chebi:15379), O2, charge 0, SMILES O=O
EC numbers: 1.14.19.37 (acyl-CoA 5-desaturase)

The same reaction in each source database:
- MetaCyc RXN-11678: (11Z,14Z,17Z)-icosatrienoyl-CoA + dioxygen + 2 a ferrocytochrome b5 + 2 H+ => juniperonoyl-CoA + 2 H2O + 2 a ferricytochrome b5
